PDCD7: innate immunity interactions
Curated in InnateDB. Organism: Homo sapiens.

- ZRSR2 interacts with PDCD7 (physical association). anti tag coimmunoprecipitation, epithelial cell, embryonic kidney cell line, PMID 26186194